protein O-glycosylation (Neisseria)

Organisms with evidence: Neisseria gonorrhoeae MS11, Campylobacter jejuni, Neisseria gonorrhoeae FA 1090, Neisseria meningitidis Z2491
Source: MetaCyc
The source copy stores no step order; order and directions below are inferred from shared metabolites.

Reaction steps:
1. tri-trans,hepta-cis-undecaprenyl phosphate + UDP-N,N'-diacetylbacillosamine => N,N'-diacetyl-α-D-bacillosaminyl-diphospho-tri-trans,hepta-cis-undecaprenol + UMP (EC 2.7.8.36; RXN-13269)
   enzyme: N,N'-diacetylbacilliosaminyl-1-phosphate transferase [Neisseria gonorrhoeae], encoded by pglB (A0A1D3IYA7)
   enzyme: N,N'-diacetylbacilliosaminyl-1-phosphate transferase [Campylobacter jejuni], encoded by pglC (Cj1124c); cofactors: Mg2+; located in inner membrane (sensu Gram-negative Bacteria)
2. UDP-α-D-galactose + N,N'-diacetyl-α-D-bacillosaminyl-diphospho-tri-trans,hepta-cis-undecaprenol => α-D-galactosyl-(1→3)-N,N'-diacetyl-α-D-bacillosaminyl-diphospho-di-trans,octa-cis-undecaprenol + UDP + H+ (EC 2.4.1.-; RXN-13314)
   enzyme: galactosaminyl-α1,3-N,N'-diacetylbacillosaminyl-α1-diphospho-di-trans,octa-cis-undecaprenol synthase [Neisseria gonorrhoeae], encoded by pglA (Q8RN89)
3. UDP-α-D-galactose + α-D-galactosyl-(1→3)-N,N'-diacetyl-α-D-bacillosaminyl-diphospho-di-trans,octa-cis-undecaprenol => β-D-galactosyl-(1→4)-α-D-galactosyl-(1→3)-N,N'-diacetyl-α-D-bacillosaminyl-diphospho-di-trans,octa-cis-undecaprenol + UDP + H+ (EC 2.4.1.-; RXN-13315)
   enzyme: (galactosaminyl)2-N,N'-diacetylbacillosaminyl-α1-diphospho-di-trans,octa-cis-undecaprenol synthase [Neisseria gonorrhoeae], encoded by pglE (Q5FA27)
4. ATP + β-D-galactosyl-(1→4)-α-D-galactosyl-(1→3)-N,N'-diacetyl-α-D-bacillosaminyl-diphospho-di-trans,octa-cis-undecaprenol + H2O => ADP + phosphate + β-D-galactosyl-(1→4)-α-D-galactosyl-(1→3)-N,N'-diacetyl-α-D-bacillosaminyl-diphospho-di-trans,octa-cis-undecaprenol [out] + H+ (EC 7.5.2.-; TRANS-RXN-448)
   enzyme: ABC-type undecaprenyldiphospho-glycan flippase, gene not recorded
5. β-D-galactosyl-(1→4)-α-D-galactosyl-(1→3)-N,N'-diacetyl-α-D-bacillosaminyl-diphospho-di-trans,octa-cis-undecaprenol + a [protein]-L-serine => a 3-O-[β-D-galactosyl-(1→4)-α-D-galactosyl-(1→3)-N,N'-diacetyl-β-D-bacillosaminyl]-(Ser)-[protein] + tri-trans,hepta-cis-undecaprenyl diphosphate + H+ (EC 2.4.1.-; RXN-13317)
   enzyme: a [protein]-O-trisaccharide-L-serine synthase [Neisseria gonorrhoeae], encoded by pglO (A0A1D3FVX3)
   follows step 3
6. UDP-α-D-glucose + N,N'-diacetyl-α-D-bacillosaminyl-diphospho-tri-trans,hepta-cis-undecaprenol => α-D-glucosyl-(1→3)-N,N'-diacetyl-α-D-bacillosaminyl-diphospho-di-trans,octa-cis-undecaprenol + UDP + H+ (EC 2.4.1.-; RXN-13316)
   enzyme: glucosaminyl-α1,3-N,N'-diacetylbacillosaminyl-α1-diphospho-di-trans,octa-cis-undecaprenol synthase [Neisseria meningitidis], encoded by pglH (A0A0U1RHN7)
   follows step 1
7. ATP + α-D-glucosyl-(1→3)-N,N'-diacetyl-α-D-bacillosaminyl-diphospho-di-trans,octa-cis-undecaprenol + H2O => ADP + phosphate + α-D-glucosyl-(1→3)-N,N'-diacetyl-α-D-bacillosaminyl-diphospho-di-trans,octa-cis-undecaprenol [out] + H+ (EC 7.5.2.-; RXN-22111)
   enzyme: ABC-type undecaprenyldiphospho-glycan floppase, gene not recorded
8. α-D-glucosyl-(1→3)-N,N'-diacetyl-α-D-bacillosaminyl-diphospho-di-trans,octa-cis-undecaprenol + a [protein]-L-serine => a 3-O-[α-D-glucosyl-(1→3)-N,N'-diacetyl-β-D-bacillosaminyl]-(Ser)-[protein] + di-trans,octa-cis-undecaprenyl diphosphate + H+ (EC 2.4.1.-; RXN-13318)
   enzyme: a [protein]-O-disaccharide-L-serine synthase [Neisseria gonorrhoeae], encoded by pglO (A0A1D3FVX3)
   follows step 6

Genes (6): pglB, pglC, pglA, pglE, pglO, pglH

Identifier: PWY-7037
Synonyms: bacterial O-linked protein glycosylation pathway; undecaprenyl-diphosphate-linked di- and trisaccharide biosynthesis
Pathway class: Oligosaccharide Biosynthesis; Protein Glycosylation
Expected taxonomic range: Neisseria
